Summary model of Tri-DAP activity and pathway utilization in HCMV-infected cells
PMC5137695

Possible Homo sapiens genes, matched automatically to the figure's text: NOD1, RIPK2, TBK1, IRF3
